Pathway figure: Poly(ADP‐ribosyl)ation of BRD7 by PARP1 confers resistance to DNA‐damaging chemotherapeutic agents
Paper: Poly(ADP‐ribosyl)ation of BRD7 by PARP1 confers resistance to DNA‐damaging chemotherapeutic agents. Kaishun Hu, et al. EMBO Rep. 2019 May;20(5):e46166. PMC6500972, F8
Text mining of the figure suggests these Homo sapiens genes: PARP1, BRD7, RNF146

Caption: BRD7 was ribosylated by PARP1 after DNA damage, promoting recognization by E3 ligase RNF146 which targeted BRD7 for ubiquitination–proteasome‐dependent degradation enhancing cell survival.
